Pathway figure: LMW thiols and selenols in biology
Paper: Ovoselenol, a Selenium-containing Antioxidant Derived from Convergent Evolution. Chase M. Kayrouz, et al. bioRxiv. 2024 Apr 10;NA(NA). PMC11030361, F1

Caption: LMW thiols and selenols in biology. (a) Select LMW thiols (SH), all known LMW selenols (SeH) formed by specific biosynthetic pathways, and the thio/selenoimidazole (TSI) family. LMW thiols are represented in primary and secondary metabolism, with tropodithietic acid, 6-thioguanine, gliotoxin, closthioamide, fluopsin C, and methanobactin serving as members of the latter group. (b) NHISS-catalyzed C–S/Se bond forming reactions involved in the biosynthesis of TSIs
